MNXR193678: reaction in the MetaNetX namespace

Reaction: PMF (MNXM01) [side 1] + alpha-Neu5Ac-(2->3)-[alpha-D-Gal-(1->2)]-beta-D-Glc-(1->3)-alpha-D-GlcNAc-PP-Und (MNXM1132711) [side 2] = PMF (MNXM01) [side 2] + alpha-Neu5Ac-(2->3)-[alpha-D-Gal-(1->2)]-beta-D-Glc-(1->3)-alpha-D-GlcNAc-PP-Und (MNXM1132711) [side 1]
Mass and charge balanced. Transport between compartments.
Compounds:
- PMF (MNXM01; mnx:PMF), H, charge 1, SMILES [H+]
- alpha-Neu5Ac-(2->3)-[alpha-D-Gal-(1->2)]-beta-D-Glc-(1->3)-alpha-D-GlcNAc-PP-Und (MNXM1132711; metacycM:CPD-24063), C86H139N2O30P2, charge -3, SMILES CC(=O)N[C@H]1[C@@H](OP(=O)([O-])OP(=O)([O-])OC/C=C(/C)CC/C=C(/C)CC/C=C(/C)CC/C=C(/C)CC/C=C(/C)CC/C=C(/C)CC/C=C(/C)CC/C=C(/C)CC/C=C(\C)CC/C=C(\C)CCC=C(C)C)O[C@H](CO)[C@@H](O)[C@@H]1O[C@@H]1O[C@H](CO)[C@@H](O)[C@H](O[C@]2(C(=O)[O-])C[C@H](O)[C@@H](NC(C)=O)[C@H]([C@H](O)[C@H](O)CO)O2)[C@H]1O[C@H]1O[C@H](CO)[C@H](O)[C@H](O)[C@H]1O
EC numbers: 7.5.99.a

The same reaction in each source database:
- MetaCyc RXN-22123: alpha-Neu5Ac-(2->3)-[alpha-D-Gal-(1->2)]-beta-D-Glc-(1->3)-alpha-D-GlcNAc-PP-Und [inside] + H+ [outside] => alpha-Neu5Ac-(2->3)-[alpha-D-Gal-(1->2)]-beta-D-Glc-(1->3)-alpha-D-GlcNAc-PP-Und [outside] + H+ [inside]
